A compound

Properties
  Formula: C56H85N17O12
  Exact mass: 1187.6564
  Mol weight: 1188.38
  Sequence: Lys Arg Pro Pro Gly Phe Ser Pro Phe Arg
  Type: Peptide
  Organism: Homo sapiens

Classification
  Bioactive peptides > Cardiovascular peptides > Bradykinin

Name of this compound: Kallidin
KEGG compound C01505
Also called: Lysylbradykinin; Lysyl-bradykinin

Cross-references
  CAS: 342-10-9
  PubChem: 4673
  NIKKAJI: J5.687A
